Enzyme: globoside alpha-N-acetylgalactosaminyltransferase
EC 2.4.1.88
Class: Transferases > Glycosyltransferases > Hexosyltransferases
Systematic name: UDP-N-acetyl-alpha-D-galactosamine:N-acetyl-beta-D-galactosaminyl-(1->3)-alpha-D-galactosyl-(1->4)-beta-D-galactosyl-(1->4)-beta-D-glucosyl-(1<->1)-ceramide alpha-N-acetyl-D-galactosaminyltransferase
Also called: uridine diphosphoacetylgalactosamine-globoside alpha-acetylgalactosaminyltransferase; Forssman synthase; globoside acetylgalactosaminyltransferase; UDP-N-acetyl-D-galactosamine:N-acetyl-D-galactosaminyl-1,3-D-galactosyl-1,4-D-galactosyl-1,4-D-glucosylceramide alpha-N-acetyl-D-galactosaminyltransferase; UDP-N-acetyl-D-galactosamine:N-acetyl-D-galactosaminyl-(1->3)-D-galactosyl-(1->4)-D-galactosyl-(1->4)-D-glucosyl-(1<->1)-ceramide alpha-N-acetyl-D-galactosaminyltransferase

Reaction:
  UDP-N-acetyl-alpha-D-galactosamine + N-acetyl-beta-D-galactosaminyl-(1->3)-alpha-D-galactosyl-(1->4)-beta-D-galactosyl-(1->4)-beta-D-glucosyl-(1<->1)-ceramide = UDP + N-acetyl-alpha-D-galactosaminyl-(1->3)-N-acetyl-beta-D-galactosaminyl-(1->3)-alpha-D-galactosyl-(1->4)-beta-D-galactosyl-(1->4)-beta-D-glucosyl-(1<->1)-ceramide

Reactions in KEGG:
  UDP-N-acetyl-D-galactosamine + Globoside <=> UDP + Forssman antigen (R05965)
  UDP-N-acetyl-D-galactosamine + iGb4-Cer <=> UDP + G02977 (R11322)
  UDP-N-acetyl-D-galactosamine + Globoside <=> UDP + N-Acetyl-D-galactosaminyl-N-acetyl-D-galactosaminyl-1,3-D-galactosyl-1,4-D-galactosyl-1,4-D-glucosylceramide (R04182)

Substrates:
  UDP-N-acetyl-alpha-D-galactosamine; N-acetyl-beta-D-galactosaminyl-(1->3)-alpha-D-galactosyl-(1->4)-beta-D-galactosyl-(1->4)-beta-D-glucosyl-(1<->1)-ceramide

Products:
  UDP; N-acetyl-alpha-D-galactosaminyl-(1->3)-N-acetyl-beta-D-galactosaminyl-(1->3)-alpha-D-galactosyl-(1->4)-beta-D-galactosyl-(1->4)-beta-D-glucosyl-(1<->1)-ceramide

Pathways:
  Glycosphingolipid biosynthesis - globo and isoglobo series (map00603)
  Metabolic pathways (map01100)

Orthologs:
  globoside alpha-N-acetylgalactosaminyltransferase (GBGT1, K00722): human GBGT1

History:
  EC 2.4.1.88 created 1976

References:
  Kijimoto S et al. Biosynthesis of Forssman hapten from globoside by alpha-N-acetylgalactosaminyltransferase of guinea pig tissues. Biochem Biophys Res Commun 56:177-84 (1974) PMID:4823436
